ScrR regulon
Shewanella sp MR-7, RegPrecise 3

Biological process: Sucrose utilization
Effector: Sucrose
Regulator family: LacI
Regulator locus tag: Shewmr7_0061
Regulog: ScrR - Shewanellaceae
Regulator type: Transcription factor
Regulation mode: repressor
Size: 4 genes in 3 operons
Method: comparative genomics reconstruction; positions are relative to the first gene's start codon

Regulated operons:
Operon scrP
  Site: AACTTAATCGATTAAGTT at -88 (score 7.1)
  scrP (Shewmr7_0062): Sucrose phosphorylase (EC 2.4.1.7)
Operon scrT
  Site: AACTTAATCGATTAAGTT at -186 (score 7.1)
  scrT (Shewmr7_0063): Predicted sucrose permease, MFS family, FucP subfamily
Operon omp(Scr)-scrK
  Site: AACTTAATCGATTAAGAT at -124 (score 6.9)
  omp(Scr) (Shewmr7_0064): Predicted sucrose-specific TonB-dependent receptor
  scrK (Shewmr7_0065): Fructokinase (EC 2.7.1.4)
